A lipid-related gene of Mus musculus (LIPID MAPS Proteome Database).

EC Number: 1.1.1.62
Biophysicochemical Properties: Kinetic parameters: KM=0.110 uM for estradiol {ECO:0000269 PubMed:9712896}; KM=0.422 uM for testosterone {ECO:0000269 PubMed:9712896}; KM=0.368 uM for estrone {ECO:0000269 PubMed:9712896}; KM=0.360 uM for dihydrotestosterone {ECO:0000269 PubMed:9712896}; Vmax=0.405 nmol/min/mg enzyme for estradiol as substrate {ECO:0000269 PubMed:9712896}; Vmax=0.123 nmol/min/mg enzyme for testosterone as substrate {ECO:0000269 PubMed:9712896}; Vmax=0.186 nmol/min/mg enzyme for estrone as substrate {ECO:0000269 PubMed:9712896}; Vmax=0.081 nmol/min/mg enzyme for dihydrotestosterone as substrate {ECO:0000269 PubMed:9712896};
Catalytic Activity: 17-beta-estradiol + NAD(P)(+) = estrone + NAD(P)H. {ECO:0000269 PubMed:9712896}.
Catalytic Activity: Testosterone + NAD(+) = androstenedione + NADH. {ECO:0000269 PubMed:9712896}.
Function: NAD-dependent 17-beta-hydroxysteroid dehydrogenase with highest activity towards estradiol. Has very low activity towards testosterone (By similarity). The heteroteramer with CBR4 has NADH-dependent 3-ketoacyl-acyl carrier protein reductase activity. May play a role in biosynthesis of fatty acids in mitochondria (By similarity). {ECO:0000250}.
Pathway: Lipid metabolism; fatty acid biosynthesis.
Pathway: Steroid biosynthesis; estrogen biosynthesis.
Similarity: Belongs to the short-chain dehydrogenases/reductases (SDR) family. {ECO:0000305}.
Subcellular Location: Mitochondrion matrix {ECO:0000250}.
Subunit: Heterotetramer with CBR4; contains two molecules of HSD17B8 and CBR4. {ECO:0000250}.
Tissue Specificity: Kidney, liver, testis, ovary, oviduct, uterus, mammary gland, vagina, prostate, clitoral gland and moderately in spleen, heart, dorsal skin, brain and lung.
KEGG pathways: Metabolic pathways; Steroid hormone biosynthesis
GO function: 3-hydroxyacyl-CoA dehydrogenase activity (IEA); estradiol 17-beta-dehydrogenase activity (ISS); testosterone dehydrogenase (NAD+) activity (IDA)
GO process: androgen metabolic process (IDA); estrogen biosynthetic process (ISS); estrogen metabolic process (IDA); fatty acid biosynthetic process (IEA)
GO component: membrane (IDA); mitochondrial envelope (IDA); mitochondrial matrix (IEA); mitochondrion (IDA); plasma membrane (IDA)
Domains: Glucose/ribitol dehydrogenase; NAD(P)-binding domain; Short-chain dehydrogenase/reductase SDR; Short-chain dehydrogenase/reductase, conserved site

Name of this entry: H2-Ke6, H2-K region expressed gene 6 (Mus musculus).